Complex: TSG101-Nr3c1 complex
Organism: Mammalia
Source: CORUM 5.0

Subunits:
- Nr3c1
- TSG101